DUSP5: pathway-derived functional interactions
Reactome functional interaction network. Organism: Homo sapiens.

DUSP5 acts on [catalysis] MAPK1, MAPK3.